Pathway: glycolysis
Organism: Mycobacterium bovis (strain BCG / Tokyo 172 / ATCC 35737 / TMC 1019)

Class: Carbohydrate degradation

Sub-pathway: D-glyceraldehyde 3-phosphate and glycerone phosphate from D-glucose
Step 2 of 4: Glucose-6-phosphate isomerase, gene pgi (JTY_0970), UniProt C1ALT2, EC 5.3.1.9
  alpha-D-glucose 6-phosphate = beta-D-fructose 6-phosphate [RHEA:11816]
  Location: Cytoplasm
  Function: Catalyzes the reversible isomerization of glucose-6-phosphate to fructose-6-phosphate.
  Evidence for the pathway: by sequence model

Sub-pathway: pyruvate from D-glyceraldehyde 3-phosphate
Step 2 of 5: Phosphoglycerate kinase, gene pgk (JTY_1473), UniProt C1AN82, EC 2.7.2.3
  (2R)-3-phosphoglycerate + ATP = (2R)-3-phospho-glyceroyl phosphate + ADP [RHEA:14801]
  Location: Cytoplasm
  Evidence for the pathway: by sequence model
Step 3 of 5: 2,3-bisphosphoglycerate-dependent phosphoglycerate mutase, gene gpmA (JTY_0500), UniProt C1AKG7, EC 5.4.2.11
  (2R)-2-phosphoglycerate = (2R)-3-phosphoglycerate [RHEA:15901]
  Evidence for the pathway: by sequence model
Step 4 of 5: Enolase, gene eno (JTY_1052), UniProt C1AM14, EC 4.2.1.11
  (2R)-2-phosphoglycerate = phosphoenolpyruvate + H2O [RHEA:10164]
  Cofactors: Mg(2+)
  Location: Cytoplasm. Secreted. Cell surface
  Function: Catalyzes the reversible conversion of 2-phosphoglycerate (2-PG) into phosphoenolpyruvate (PEP). It is essential for the degradation of carbohydrates via glycolysis.
  Evidence for the pathway: by sequence model
